Protein: HDAC2 (histone deacetylase 2)
Species: Homo sapiens
Database: PhosphoSitePlus regulatory sites
Protein type: DEACETYLASE; Deacetylase; EC 3.5.1.98; Nuclear receptor co-regulator; Transcription, coactivator/corepressor
UniProt: Q92769

Modified sites with a known effect (8):
- K51 sumoylation: LNYGLYRkMEIYRPH | domain Hist_deacetyl | function: acetylation; enzymatic activity, induced | note: inhibited IL-8 acetylation | PMID 30873037
- K75 acetylation: YHSDEYIkFLRSIRP | domain Hist_deacetyl | function: molecular association, regulation; phosphorylation; enzymatic activity, induced | process: transcription, induced | protein binding: lamin A/C (induced); CK2A1 (induced) | note: Lamin A/C binds PCAF and HDAC2 in committed C2C12 ; induces hypertrophic phenotypes in cardiomyocytes, induces phosphorylation at HDAC2- S394 | PMID 24526703; 32698523
- Y222 phosphorylation: IGAGKGKyYAVNFPM | domain Hist_deacetyl | function: protein stabilization; ubiquitination | process: transcription, inhibited | note: inhibits polyubiquitination | PMID 25219501
- S394 phosphorylation: EDAVHEDsGDEDGED | function: acetylation; molecular association, regulation; enzymatic activity, inhibited; enzymatic activity, induced | process: apoptosis, induced | protein binding: p53 (induced); HDAC1 (induced); FOXO3A (induced); SIN3A (induced); CHD-3 iso3 (induced) | PMID 12082111; 20388487; 25609639
- S411 phosphorylation: KRISIRAsDKRIACD | function: molecular association, regulation; acetylation; enzymatic activity, inhibited | protein binding: p53 (induced); HDAC1 (induced) | PMID 20388487
- S422 phosphorylation: IACDEEFsDSEDEGE | function: molecular association, regulation; acetylation; enzymatic activity, inhibited | protein binding: p53 (induced); HDAC1 (induced) | PMID 20388487
- S424 phosphorylation: CDEEFSDsEDEGEGG | function: acetylation; molecular association, regulation; enzymatic activity, inhibited | protein binding: p53 (induced); HDAC1 (induced); KLF4 (disrupted) | PMID 19486889; 20388487
- K462 sumoylation: EDKKTDVkEEDKSKD | function: molecular association, regulation | process: apoptosis, inhibited | protein binding: p53 (induced) | PMID 22493095
